A KEGG ortholog group

Pathways:
* Ribosome biogenesis in eukaryotes (map03008)
* Ribosome (map03010)

Functional classification:
* KEGG Orthology (KO) > Brite Hierarchies > Protein families: genetic information processing > Ribosome
* KEGG Orthology (KO) > Brite Hierarchies > RNA family > Non-coding RNAs
* Ribosome > Ribosomal RNAs > Eukaryotic rRNA
* Non-coding RNAs > Ribosomal RNA > Eukaryotic rRNA

Name of this ortholog: small subunit 18S ribosomal RNA
KEGG ortholog K01979
Symbol: SSUrRNA

Genes in model organisms:
* Homo sapiens (human): RNA18SN5, RNA18SN1, RNA18SN4, RNA18SN2, RNA18SN3, 124907161, 124907162, 124907163, 124907164, 124907165, 124907166, 124907167, 124907168, 124907169, 124907170, 124907171, 124907173, 124907174, 124907175, 124907176, 124907177, 124907178, 124907179, 124907180, 124907181, 124907182, 124907184, 124907185, 124907186, 124907187, 124907188, 124907189, 124907190, 124907191, 124907192, 124907193, 124907195, 124907196, 124907197, 124907198, 124907199, 124907200, 124907201, 124907202, 124907203, 124907204, 124907206, 124907207, 124907208, 124907209, 124907210, 124907211, 124907212, 124907213, 124907214, 124907215, 124907217, 124907218, 124907219, 124907220, 124907221, 124907222, 124907223, 124907224, 124907225, 124907226, 124907228, 124907229, 124907230, 124907231, 124907232, 124907233, 124907234, 124907235, 124907236, 124907237, 124907239, 124907240, 124907241, 124907242, 124907243, 124907441, 124907442, 124907443, 124907444, 124907445, 124907446, 124907447, 124907448, 124907449, 124907451, 124907452, 124907453, 124907454, 124907455, 124907456, 124907457, 124907601, 124907602, 124907603, 124907604, 124907605, 124907606, 124907607, 124907608, 124907609, 124907610, 124907612, 124907613, 124907614, 124907615, 124907616, 124907617, 124907618, 124907619, 124907620, 124907621, 124907623, 124907624, 124907625, 124907626, 124907627, 124907628, 124907629, 124907630, 124907631, 124907632, 124907634, 124907635, 124907636, 124907637, 124907638, 124907639, 124907640, 124907641, 124907642, 124907643, 124907645, 124907646, 124907647, 124907648, 124907649, 124907650, 124907651, 124907652, 124907653, 124907654, 124908255, 124908256, 124908258, 124908259, 124908260, 124908261, 124908262, 124908263, 124908264, 124908265, 124908266, 124908267, 124908269, 124908270, 124908271, 124908272, 124908273, 124908274, 124908275, 124908276, 124908277, 124908279, 124908280, 124908281, 124908282, 124908283, 124908284, 124908285, 124908286, 124908287, 124908288, 124908290, 124908291, 124908292, 124908293, 124908294, 124908295, 124908296, 124908297, 124908298, 124908299, 124908301, 124908302, 124908303, 124908304, 124908305, 124908306, 124908307, 124908308, 124908309, 124908311, 124908469, 124908470, 124908471, 124908472, 124908473, 124908475, 124908476, 124908477, 124908478, 124908479, 124908480, 124908481, 124908482, 124908483, 124908484, 124908485, 124908488, 124908489, MT-RNR1
* Mus musculus (house mouse): Rn45s, Rn18s
* Drosophila melanogaster (fruit fly): Y 18SrRNA:CR41548, Y 18SrRNA:CR45838, Y 18SrRNA:CR45841
* Caenorhabditis elegans (nematode): rrn-1.1, rrn-1.2
* Saccharomyces cerevisiae (budding yeast): RDN18-1, RDN18-2
* Arabidopsis thaliana (thale cress): AT2G01010, AT3G41768, ArthCr088
* Rattus norvegicus (rat): Rn18s, 120099695
* Danio rerio (zebrafish): zgc:158463
* Schizosaccharomyces pombe (fission yeast): SPOM_SPRRNA.42, SPOM_SPRRNA.46, SPOM_SPRRNA.45, SPOM_SPRRNA.43, SPOM_SPRRNA.44

References:
* McCallum FS and Maden BE. Human 18 S ribosomal RNA sequence inferred from DNA sequence. Variations in 18 S sequences and secondary modification patterns between vertebrates. Biochem J 232:725-33 (1985) PMID:4091818
* Venema J and Tollervey D. Ribosome synthesis in Saccharomyces cerevisiae. Annu Rev Genet 33:261-311 (1999) doi:10.1146/annurev.genet.33.1.261
